Organism: Homo sapiens

Regulation collected from pathway and interaction resources:
- MBTPS1 (Membrane-bound transcription factor site-1 protease) activates [this gene product] [SIGNOR; PMID 17178827]
- Signalling regulators without a cited paper, each activates [this gene product]: CAMK1, CAMK1D, CAMK1G, CAMK2A, CAMK2B, CAMK2D, CAMK2G, CAMK4, MAPK1, MAPK11, MAPK12, MAPK13, MAPK14, MAPK3, PRKACA+PRKACB+PRKACG, RPS6KA4, RPS6KA5 [KEGG-MEDICUS]; PRKACA, PRKACB, PRKACG, PRKX [Wang]
- Signalling regulators without a cited paper, each inhibits [this gene product]: GSK3B [Wang]
- AR (Androgen receptor) regulates transcription of [this gene product] [HTRIdb; PMID 20610535]
- FOXP3 (Forkhead box protein P3) regulates transcription of [this gene product] [HTRIdb; PMID 20554955]

Intercellular roles and location: intracellular, transmembrane, transmembrane predicted

Target: CREB3L2
Identifier: Q70SY1
Protein name: Cyclic AMP-responsive element-binding protein 3-like protein 2